Ligand: tripelennamine
Type: synthetic organic, approved drug

Targets:
- H1 receptor [HRH1] (antagonist; pKd 8.0; human; PMID 14667234)
- H1 receptor [HRH1] (antagonist, selective; pIC50 7.4; human; PMID 14667234)